Pathway figure: Platelet function and molecular targets of antiplatelet agents
Paper: Novel aspects of antiplatelet therapy in cardiovascular disease. Thomas Gremmel, et al. Res Pract Thromb Haemost. 2018 Jul;2(3):439-449. PMC6046593, F1
Possible Mus musculus genes, matched automatically to the figure's text: Vwf, Par1, mt-Co1, tp

Caption: Platelet function and molecular targets of antiplatelet agents. Initial platelet adhesion to damaged vessel walls is mediated by the binding of exposed collagen to platelet surface glycoprotein (GP) VI and integrin α2β1 and by the binding of von Willebrand factor (VWF) to the platelet surface GPIb‐IX‐V complex. This complex is also a receptor for other platelet ligands (thrombospondin, collagen and P‐selectin), leukocyte integrin αMβ2, and procoagulant factors (thrombin, kininogen, factor XI and factor XII). Thrombin, generated by the coagulation cascade, is a potent activator of human platelets through two platelet surface receptors: protease‐activated receptor (PAR)‐1 and PAR‐4. Three groups of platelet surface receptors provide important positive feedback loops for platelet activation: P2Y1 and P2Y12 are stimulated by ADP released from platelet dense granules; 5‐hydroxytryptamine 2A receptors (5HT2A) are stimulated by 5‐hydroxytryptamine (5‐HT; also known as serotonin) released from platelet dense granules; and the thromboxane prostanoid (TP) receptor is stimulated by thromboxane A2 (TXA2) generated by the platelet cyclooxygenase (COX)‐1‐dependent signaling pathway. Platelet‐to‐platelet aggregation is mediated by fibrinogen and, at high shear flow, by VWF binding to activated integrin αIIbβ3. Perpetuation of platelet‐to‐platelet aggregation is augmented by other receptors, including junctional adhesion molecule A (JAMA) and JAMC, growth‐arrest specific gene 6 receptor, and ephrin. Platelet‐monocyte adhesion is initially mediated by the binding of platelet surface P‐selectin to its constitutively expressed cognate receptor, P‐selectin glycoprotein ligand‐1 (PSGL‐1), on the monocyte surface. Activated platelets, monocytes and microparticles bind coagulation factors and provide a surface for the generation of a fibrin clot. Approved antiplatelet agents and their molecular targets are shown in boxes. Indirect inhibitors (unfractionated heparin [UFH], low‐molecular‐weight heparin [LMWH]) and direct inhibitors (lepirudin, argatroban, bivalirudin and dabigatran) of thrombin, unlike PAR‐1 antagonists, are anticoagulants rather than specific antiplatelet drugs. However, their inhibition of thrombin results in reduced platelet activation. Investigational strategies for novel antiplatelet agents are shown by the symbols adjacent to: GPIb‐IX‐V, GPVI, α2β1, EP3, 5HT2A, PAR‐4, P2Y1, P2Y12, PSGL1, PI3Kβ, αIIbβ3 and the TP receptor. AA, arachidonic acid; EP3, prostaglandin E2 receptor EP3 subtype; NO, nitric oxide; PDE, phosphodiesterase; PG, prostaglandin; PI3Kβ, phosphoinositide 3‐kinase β‐isoform. Modified from Michelson AD. Nat Rev Drug Discov. 2010 with permission
